Mechanistic Position of FXa and FXI/FXIa Inhibitors within the Coagulation Cascade
Direct Oral Anti-Xa Anticoagulants and the Future of Factor XI/FXIa Inhibition: A New Paradigm in Thrombosis Prevention. Francesca Futura Bernardi, et al. Pharmacy (Basel). 2026 Feb;14(1). PMC12922082, F1

Mechanistic Position of FXa and FXI/FXIa Inhibitors within the Coagulation Cascade. Legend. Simplified representation of the coagulation cascade showing the extrinsic (tissue factor–dependent) and intrinsic (contact activation) pathways. FXa inhibitors block the final common pathway and suppress thrombin generation, whereas FXI/FXIa inhibitors act upstream in the intrinsic amplification loop, selectively attenuating pathological thrombosis while largely preserving physiological haemostasis

Possible Homo sapiens genes, matched automatically to the figure's text: TF, BTK, F11, F10, FGA, FGB, FGG, SERPINA3, ACTG1, ACTG2, FHL5, ACOT7, ACTBL2, POTEKP, POTEM
